Pathway figure: Summary of events leading to the generation of cytosolic reactive oxygen species (ROS) (R1) and mitochondrial ROS (R2)
Paper: A Glimpse of Various Pathogenetic Mechanisms of Diabetic Nephropathy. Yashpal S. Kanwar, et al. Annu Rev Pathol. ;6:395-423. PMC3700379, F6

Caption: Summary of events leading to the generation of cytosolic reactive oxygen species (ROS) (R1) and mitochondrial ROS (R2). Extramitochondrial cytosolic ROS generation occurs following increased glucose flux, activation of the polyol pathway, and AGE:RAGE (advanced glycation end products:receptor for advanced glycation end products) interaction, as well as via the NADPH oxidase system, such as NOX4. Mitochondrial matrix ROS and reactive nitrogen species (RNS) are generated via the well-characterized electron-transport chain, Complex I–IV redox carriers, localized in the inner mitochondrial membrane. During hyperglycemia, there is an increased donation of electrons (e) by powerful NADH- and FADH2-reducing agents of Complex I and Complex II, respectively, characterized by pumping of protons (H+) into the intermembrane space, which gives rise to an increased mitochondrial membrane potential. As a result, the electron transport at complex III is inhibited; the system backs up, and the half-life of the free-radical intermediates of coenzyme Q (CoQ) is prolonged, which leads to an increase in the reduction of O2 to superoxide (O2.−) and in the production of ROS. The generated ROS and RNS release cytochrome c, activate caspases, and induce apoptosis. They also modulate the activity of angiotensin II (Ang II), protein kinase C (PKC), and transforming growth factor β(TGF-β), which ultimately affect the synthesis of the extracellular membrane. Abbreviation: DAG, diacylglycerol.
